EC 2.4.1.262: soyasapogenol glucuronosyltransferase (BRENDA)
Reaction: UDP-glucuronate + soyasapogenol B = UDP + soyasapogenol B 3-O-D-glucuronide
Class: Transferases > Glycosyltransferases > Hexosyltransferases
Synonyms: UDP-glucuronic acid: soyasapogenol B glucuronosyltransferase, UDP-glucuronic acid:soyasapogenol glucuronosyltransferase, UGASGT, UGT
MetaCyc pathways: soybean saponin I biosynthesis

Protein:
- Glycyrrhiza glabra, Glycine max [Hayashi 2003, Kurosawa 2002]
- A0A7I6P8A1; Lotus japonicus [Chung 2020]
- A0A7I6P8N6; Glycyrrhiza uralensis [Chung 2020]
- LOC100788506 (I1KFY7); Glycine max [Chung 2020]

Substrates and products:
- beta-amyrin, sophoradiol, and glycyrrhetinic acid are not converted by UGASGT. UGASGT does not catalyze the transfer reaction of glucuronate to soyasapogenol B-3-O-beta-glucuronide; Glycine max [Kurosawa 2002]
- enzyme preferentially selects UDP-glucuronic acid as the sugar donor; Glycyrrhiza uralensis [Chung 2020]
- UDP-alpha-D-glucuronate + glycyrrhetinic acid -> UDP + glycyrrhetinic acid-3-O-monoglucuronide; Glycine max, Glycyrrhiza uralensis [Chung 2020]
- UDP-alpha-D-glucuronate + glycyrrhetinic acid -> UDP + glycyrrhetinic acid-3-O-monoglucuronide (glycyrrhetinic acid is a poor substrate); Lotus japonicus [Chung 2020]
- UDP-alpha-D-glucuronate + oleanolic acid -> UDP + oleanolic acid-3-O-monoglucuronide; Glycine max, Glycyrrhiza uralensis [Chung 2020]
- UDP-alpha-D-glucuronate + oleanolic acid -> UDP + oleanolic acid-3-O-monoglucuronide (oleanolic acid is a poor substrate); Lotus japonicus [Chung 2020]
- UDP-alpha-D-glucuronate + soyasapogenol A -> UDP + soyasapogenol A-3-O-monoglucuronide; Glycine max, Glycyrrhiza uralensis, Lotus japonicus [Chung 2020]
- UDP-alpha-D-glucuronate + soyasapogenol B -> UDP + soyasapogenol B-3-O-monoglucuronide; Glycine max, Glycyrrhiza uralensis, Lotus japonicus [Chung 2020]
- UDP-D-glucuronate + soyasapogenol A -> UDP + soyasapogenol A 3-O-D-glucuronide (40.6% activity compared to soyasapogenol B); Glycine max [Kurosawa 2002]
- UDP-D-glucuronate + soyasapogenol B -> UDP + soyasapogenol B 3-O-D-glucuronide; Glycyrrhiza glabra [Hayashi 2003]
- UDP-D-glucuronate + soyasapogenol B -> UDP + soyasapogenol B 3-O-D-glucuronide (soyasapogenol B is the best sugar acceptor, 100% activity); Glycine max [Kurosawa 2002]
- UDP-D-glucuronate + soyasapogenol E -> UDP + soyasapogenol E 3-O-D-glucuronide (79.08% activity compared to soyasapogenol B); Glycine max [Kurosawa 2002]
- UDP-galactose + soyasapogenol B -> ? (8.35% activity compared to UDP-D-glucuronate); Glycine max [Kurosawa 2002]
- UDP-glucose + soyasapogenol B -> ? (7.94% activity compared to UDP-D_glucuronate); Glycine max [Kurosawa 2002]

Metals and ions:
- Na+, K+, Co2+, Fe2+, Zn2+, Cu2+, Al3+, and Fe3+, activate UGASGT only slightly or not at all; Glycine max [Kurosawa 2002]
- Ca2+ (the effectiveness of divalent cations at 10 mM in activating UGASGT is as follows: Mg2+>Mn2+>Ca2+); Glycine max [Kurosawa 2002]
- Mg2+ (the optimum concentration of Mg2+ is between 10 and 25 mM. UGASGT shows an absolute requirement for divalent cations. The effectiveness of divalent cations at 10 mM in activating UGASGT is as follows: Mg2+>Mn2+>Ca2+); Glycine max [Kurosawa 2002]
- Mn2+ (the effectiveness of divalent cations at 10 mM in activating UGASGT is as follows: Mg2+>Mn2+>Ca2+); Glycine max [Kurosawa 2002]

Inhibitors (-):
- Mega-10 (the detergent inactivates UGASGT during solubilization); Glycine max [Kurosawa 2002]
- SM-1000 (the detergent inactivates UGASGT during solubilization); Glycine max [Kurosawa 2002]

KM:
- 0.00403 mM for soyasapogenol A (in 100 mM Tris-HCl (pH 8.0), at 40°C); Glycine max [Kurosawa 2002]
- 0.01722 mM for soyasapogenol B (in 100 mM Tris-HCl (pH 8.0), at 40°C); Glycine max [Kurosawa 2002]
- 0.02394 mM for UDP-D-glucuronate (using soyasapogenol B as the sugar acceptor, in 100 mM Tris-HCl (pH 8.0), at 40°C); Glycine max [Kurosawa 2002]
- 0.04194 mM for soyasapogenol E (in 100 mM Tris-HCl (pH 8.0), at 40°C); Glycine max [Kurosawa 2002]

Specific activity:
- 0.342 µmol/min/mg (crude extract, in 100 mM Tris-HCl (pH 8.0), at 40°C); Glycine max [Kurosawa 2002]
- 7 µmol/min/mg (after 204.68fold purification, in 100 mM Tris-HCl (pH 8.0), at 40°C); Glycine max [Kurosawa 2002]

Expression:
- expression pattern strongly correlates with that of genes involved in soyasaponin biosynthesis; Glycine max, Glycyrrhiza uralensis, Lotus japonicus [Chung 2020]
- up-regulated (UDP-D-glucuronic acid: soyasapogenol B glucuronosyltransferase activity in the methyl jasmonate-treated cells is 2times higher than that in the control cells); Glycyrrhiza glabra [Hayashi 2003]

Localisation:
- endoplasmic reticulum; Glycine max, Glycyrrhiza uralensis, Lotus japonicus [Chung 2020]
- membrane (predicted to be a transmembrane protein with two transmembrane helices at the N terminus and three or more at the C terminus); Glycine max, Glycyrrhiza uralensis, Lotus japonicus [Chung 2020]
- microsome; Glycyrrhiza glabra, Glycine max [Hayashi 2003, Kurosawa 2002]

Source tissue:
- seed; Glycine max [Kurosawa 2002]

Molecular weight:
- 50000 Da (the 66000 Da and/or the 50000 Da proteins are the UGASGT protein as determined by SDS-PAGE); Glycine max [Kurosawa 2002]
- 66000 Da (the 66000 Da and/or the 50000 Da proteins are the UGASGT protein as determined by SDS-PAGE); Glycine max [Kurosawa 2002]

pH optimum:
- 8; Glycine max [Kurosawa 2002]

pH range:
- 5-9; Glycine max [Kurosawa 2002]

Temperature optimum:
- 40 °C (in Tris-HCl buffer (pH 8.0)); Glycine max [Kurosawa 2002]

Stability:
- CHAPS > deoxy-BIGCHAP > n-octyl-beta-D-thioglucoside. Sodium cholate, SM-1200, and n-dodecyl-beta-D-maltoside do not effectively solubilize UGASGT; Glycine max [Kurosawa 2002]
- the effectiveness of detergents at the CMC in solubilizing UGASGT is as follows: MEGA10 > SM-1000 >; Glycine max [Kurosawa 2002]

Purification:
- HiTrap Q column chromatography, Superdex 200 gel filtration, and HiTrap Blue column chromatography column chromatography; Glycine max [Kurosawa 2002]

Names used:
- Glyur003152s00037491; Glycyrrhiza uralensis [Chung 2020]
- GmCSyGT1; Glycine max [Chung 2020]
- GuCSyGT; Glycyrrhiza uralensis [Chung 2020]
- Lj3g3v1981230; Lotus japonicus [Chung 2020]
- LjCSyGT; Lotus japonicus [Chung 2020]
- UDP glucuronic acid:soyasapogenol glucuronosyltransferase; Glycine max, Glycyrrhiza uralensis, Lotus japonicus [Chung 2020]
- UDP-glucuronic acid: soyasapogenol B glucuronosyltransferase; Glycyrrhiza glabra [Hayashi 2003]
- UDP-glucuronic acid:soyasapogenol glucuronosyltransferase; Glycine max [Kurosawa 2002]
- UGASGT; Glycine max [Kurosawa 2002]
- UGT; Glycyrrhiza glabra [Hayashi 2003]

References:
[Hayashi 2003] Hayashi, H.; Huang, P.; Inoue, K. Up-regulation of soyasaponin biosynthesis by methyl jasmonate in cultured cells of Glycyrrhiza glabra (2003), Plant Cell Physiol., 44, 404-411.
[Kurosawa 2002] Kurosawa, Y.; Takahara, H.; Shiraiwa, M. UDP-glucuronic acid:soyasapogenol glucuronosyltransferase involved in saponin biosynthesis in germinating soybean seeds (2002), Planta, 215, 620-629.
[Chung 2020] Chung, S.Y.; Seki, H.; Fujisawa, Y.; Shimoda, Y.; Hiraga, S.; Nomura, Y.; Saito, K.; Ishimoto, M.; Muranaka, T. A cellulose synthase-derived enzyme catalyses 3-O-glucuronosylation in saponin biosynthesis (2020), Nat. Commun., 11, 5664.